Reaction: UDP + quercetin 3-O-beta-D-glucosyl-(1->2)-beta-D-glucosyl-(1->2)-beta-D-glucoside = UDP-alpha-D-glucose + quercetin 3-O-beta-D-glucosyl-(1->2)-beta-D-glucoside
Mass and charge balanced.
Compounds:
- UDP (MNXM1102128; chebi:58223), C9H11N2O12P2, charge -3, SMILES O=C1C=CN([C@@H]2O[C@H](COP(=O)([O-])OP(=O)([O-])[O-])[C@@H](O)[C@H]2O)C(=O)N1
- quercetin 3-O-beta-D-glucosyl-(1->2)-beta-D-glucosyl-(1->2)-beta-D-glucoside (MNXM1107972; chebi:32083), C33H40O22, charge 0, SMILES O=C1C(O[C@@H]2O[C@H](CO)[C@@H](O)[C@H](O)[C@H]2O[C@@H]2O[C@H](CO)[C@@H](O)[C@H](O)[C@H]2O[C@@H]2O[C@H](CO)[C@@H](O)[C@H](O)[C@H]2O)=C(C2=CC=C(O)C(O)=C2)OC2=CC(O)=CC(O)=C12
- UDP-alpha-D-glucose (MNXM1364019; chebi:58885), C15H22N2O17P2, charge -2, SMILES O=C1C=CN([C@@H]2O[C@H](COP(=O)([O-])OP(=O)([O-])O[C@H]3O[C@H](CO)[C@@H](O)[C@H](O)[C@H]3O)[C@@H](O)[C@H]2O)C(=O)N1
- quercetin 3-O-beta-D-glucosyl-(1->2)-beta-D-glucoside (MNXM165097; chebi:144438), C27H29O17, charge -1, SMILES O=C1C(O[C@@H]2O[C@H](CO)[C@@H](O)[C@H](O)[C@H]2O[C@@H]2O[C@H](CO)[C@@H](O)[C@H](O)[C@H]2O)=C(C2=CC(O)=C(O)C=C2)OC2=C1C(O)=CC([O-])=C2

The same reaction in each source database:
- KEGG: Quercetin 3-O-beta-D-glucosyl-(1->2)-beta-D-glucoside + UDP-glucose <=> Quercetin 3-sophorotrioside + UDP
- MetaCyc: UDP-alpha-D-glucose + quercetin 3-O-beta-D-glucosyl-(1->2)-beta-D-glucoside => quercetin 3-O-beta-D-glucosyl-(1->2)-glucosyl-(1->2)-beta-D-glucoside + UDP + H+
- ModelSEED: UDP-glucose + QUOSP = UDP + Quercetin 3-sophorotrioside

Names: UDP-glucose:flavonol-3-O-beta-D-glucosyl-(1->2)-beta-D-glucoside 2'''-O-beta-D-glucosyltransferase; quercetin 3-glycoside 2"-glucosyltransferase; 2'''-O-beta-D-glucosyltransferase; R06813; UDP-glucose:flavonol-3-O-beta-D-glucosyl-(1->2)-beta-D-glucoside; flavonol-3-O-glycoside glucosyltransferase
EC numbers: 2.4.1.240 (flavonol-3-O-glycoside glucosyltransferase)
Source identifiers: KEGG R06813, MetaCyc RXN-14001, ModelSEED rxn04628
MetaNetX MNXR152444
